MNXR198417: (2E,6E)-hedycaryol synthase

Reaction: diphosphate (MNXM11) + (2E,6E)-hedycaryol (MNXM1372357) = (2E,6E)-farnesyl diphosphate (MNXM1363833) + H2O (WATER)
Mass and charge balanced.
Compounds:
- diphosphate (MNXM11; chebi:33019), HO7P2, charge -3, SMILES [H]OP(=O)([O-])OP(=O)([O-])[O-]
- (2E,6E)-hedycaryol (MNXM1372357; metacycM:CPD-20143), C15H26O, charge 0, SMILES C/C1=C\C[C@@H](C(C)(C)O)CC/C(C)=C/CC1
- (2E,6E)-farnesyl diphosphate (MNXM1363833; chebi:175763), C15H25O7P2, charge -3, SMILES CC(C)=CCC/C(C)=C/CC/C(C)=C/COP(=O)([O-])OP(=O)([O-])[O-]
- H2O (WATER; mnx:WATER), H2O, charge 0, SMILES [H]O[H]
EC numbers: 4.2.3.174 ((2E,6E)-hedycaryol synthase)

The same reaction in each source database:
- MetaCyc RXN-18832: (2E,6E)-farnesyl diphosphate + H2O => (2E,6E)-hedycaryol + diphosphate
